GLRA2
Organism: Homo sapiens
Identifier: complex of P23416

Regulation collected from pathway and interaction resources:
Signalling regulators without a cited paper, each acts on GLRA2: SHMT1+SLC6A5, SHMT1+SLC6A9, SHMT2+SLC6A5, SHMT2+SLC6A9 [CellPhoneDB]

Intercellular roles and location: cell surface, ion channel, plasma membrane, receptor, transmembrane, transporter